# The Uncharacterized 6 TMS Protein (U6P) Family (TC 9.B.424)

Transporter Classification Database family. Class 9: Incompletely Characterized Transport Systems; subclass 9.B: Putative transport proteins.

The Uncharacterized 6 TMS Protein (U6P) Family

This family includes proteins, usually with ~200 aas and 6 TMSs in a 2 + 2 + 2 TMS arrangement. It seems to be present only in Saccharibacteria, and few members are present in NCBI as of 8/6/2021.